FABP3P2 (Homo sapiens): relations recorded in Comparative Toxicogenomics Database

FABP3P2 is affected by methotrexate [PMID 24449571]; sodium arsenite [PMID 25879800].